Reaction: 2 alpha-D-Glucose 6-phosphate + ATP <-> ADP + alpha,alpha-Trehalose (SABIO-RK)

Saccharomyces cerevisiae: enzyme. Source: Can yeast glycolysis be understood in terms of in vitro kinetics of the constituent enzymes? Testing biochemistry (PMID 10951190).
  ATP + alpha-D-Glucose 6-phosphate => alpha,alpha-Trehalose + ADP
Saccharomyces cerevisiae: enzyme. Source: Schemes of flux control in a model of Saccharomyces cerevisiae glycolysis (PMID 12180966).
  ATP + alpha-D-Glucose 6-phosphate => ADP + alpha,alpha-Trehalose